Phosphonate and phosphinate metabolism (KEGG pathway)

55 reactions in ModelSEED biochemistry, ordered through shared intermediates.

1. PPi + CMP-2-trimethylaminoethylphosphonate => CTP + 2-Trimethylaminoethylphosphonate
  CTP:choline-phosphate cytidylyltransferase, rxn01885; EC 2.7.7.15
2. CTP + Ciliatine <=> PPi + CMPciliatine
  CTP:ethanolamine-phosphate cytidylyltransferase, rxn02961; EC 2.7.7.14
3. Ceramide + CMPciliatine <=> CMP + H+ + Ceramide ciliatine
  R04921, rxn03369; EC 2.7.8.-
4. 2-Methylaminoethylphosphonate => Ciliatine
  R04250, rxn02964
5. Pyruvate + Ciliatine <=> L-Alanine + Phosphonoacetaldehyde
  (2-Aminoethyl)phosphonate:pyruvate aminotransferase, rxn02900; EC 2.6.1.37; dG'0 0.4 +/- 0.0 kcal/mol (openTECR)
6. H2O + Phosphonoacetaldehyde => Phosphate + H+ + Acetaldehyde
  2-Phosphonoacetaldehyde phosphonohydrolase, rxn00537; EC 3.11.1.1
7. 2-Aminoethylphosphocholate => Ciliatine
  R04252, rxn02966
8. H2O2 + Ciliatine => Phosphate + H+ + Aminoethanol
  R04248, rxn02962; EC 4.99.1.-
9. 2-Methylaminoethylphosphonate <=> 2-Dimethylaminoethylphosphonate
  R04925, rxn03370
10. 2-Dimethylaminoethylphosphonate + Activated methyl group <=> 2-Trimethylaminoethylphosphonate
  R02592, rxn06185
11. CMP-2-trimethylaminoethylphosphonate + 1,2-Diacyl-sn-glycerol <=> CMP + H+ + Diacylglyceryl-2-trimethylaminoethylphosphonate
  CMP-N-trimethyl-2-aminoethylphosphonate:1,2-diacylglycerol cholinephosphotransferase, rxn06812; EC 2.7.8.2
12. Lipophosphonoglycan <=> 1-Hydroxy-2-aminoethylphosphonate
  R04924, rxn06814
13. H2O + Acetyl-CoA + (Hydroxyphosphinyl)pyruvate <=> CoA + H+ + 2-Phosphinomethylmalate
  acetyl-CoA:phosphinopyruvate C-acetyltransferase (thioester-hydrolysing, carboxymethyl forming), rxn13965; EC 2.3.3.18
14. CO2 + (Hydroxyphosphinyl)pyruvate => H+ + Carboxyphosphonopyruvate
  carboxyphosphonopyruvate carboxy-lyase, rxn14022; EC 2.7.8.23
15. Acetyl-CoA + Demethylphosphinothricin <=> CoA + H+ + N-Adpt
  acetyl-CoA:demethylphosphinothricin N-acetyltransferase, rxn14043; EC 2.3.1.-, 2.3.1.183
16. H2O + 3 ATP + 2 L-Alanine + N-Adpt <=> 3 PPi + 3 AMP + 3 H+ + N-Acetyldemethylphosphinothricin tripeptide
  N-acetyldemethylphosphinothricin:L-alanine:L-alanine ligase (AMP-forming), rxn13979
17. S-Adenosyl-L-methionine + e- + Methylcobalamin + N-Acetyldemethylphosphinothricin tripeptide <=> L-Methionine + Vitamin B12r + 5'-Deoxyadenosine + N-Acetylbialaphos
  methylcobalamin:N-acetyldemethylphosphinothricin-tripeptide P-methyltransferase, rxn14352
18. H2O + N-Acetylbialaphos <=> Acetate + Bialaphos
  N-acetylbialaphos amidohydrolase, rxn14181
19. Demethylphosphinothricin => 4-(Hydroxyphosphinyl)-2-oxobutyric acid
  R08877, rxn15832
20. 4-(Hydroxyphosphinyl)-2-oxobutyric acid => 2-Phosphinomethylmalate
  R08888, rxn15843
21. FR 900098 => 2-Oxo-4-phosphonobutanoate
  R08882, rxn15837
22. 2-Oxo-4-phosphonobutanoate => 3-Phosphonopyruvate
  R08881, rxn15836
23. 3-Phosphonopyruvate => Phosphoenolpyruvate + H+
  phosphoenolpyruvate 2,3-phosphonomutase, rxn00462; EC 5.4.2.9; dG'0 -4.2 +/- 0.0 kcal/mol (openTECR)
24. Rhizocticin B => Phosphonoacetaldehyde
  R08883, rxn15838
25. Phosphonoacetaldehyde => Fosfonet
  R04251, rxn02965
26. H2O + Fosfonet => Phosphate + Acetate + H+
  Phosphonoacetate phosphonohydrolase, rxn00228; EC 3.11.1.2
27. Rhizocticin A => Phosphonoacetaldehyde
  R08884, rxn15839
28. NADPH + H+ + Phosphonoacetaldehyde <=> NADP + 2-Hydroxyethylphosphonate
  R08861, rxn15826; dG'0 -7.3 +/- 0.5 kcal/mol (eQuilibrator)
29. S-Adenosyl-L-methionine + 2-Hydroxyethylphosphonate + e- + Methylcobalamin <=> L-Methionine + Vitamin B12r + 5'-Deoxyadenosine + 2-Hydroxypropylphosphonate
  methylcobalamin:2-hydroxyethylphosphonate C-methyltransferase, rxn14364
30. NADH + O2 + H+ + 2-Hydroxypropylphosphonate => 2 H2O + NAD + Fosfomycin
  (S)-2-hydroxypropylphosphonate,NADH:oxygen epoxidase, rxn15827; EC 1.14.19.7
31. Rhizocticin C => Phosphonoacetaldehyde
  R08885, rxn15840
32. NAD + 2-Hydroxyethylphosphonate <=> NADH + H+ + Phosphonoacetaldehyde
  2-hydroxyethylphosphonate:NAD+ oxidoreductase, rxn16322; EC 1.1.1.309; dG'0 7.3 +/- 0.5 kcal/mol (eQuilibrator)
33. Rhizocticin D => Phosphonoacetaldehyde
  R08886, rxn15841
34. L-Glutamate + 3-Phosphonopyruvate <=> 2-Oxoglutarate + Phosphonoalanine
  R04051, rxn02844; EC 2.6.1.-
35. H+ + 3-Phosphonopyruvate => CO2 + Phosphonoacetaldehyde
  3-phosphonopyruvate carboxy-lyase, rxn02845; EC 4.1.1.82
36. Ciliatine => 1-Hydroxy-2-aminoethylphosphonate
  R04249, rxn02963; EC 1.1.99.-
37. CMPciliatine + 1,2-Diacyl-sn-glycerol <=> CMP + H+ + Diacylglyceryl-2-aminoethylphosphonate
  CMP-2-aminoethylphosphonate:1,2-diacylglycerol ethanolaminephosphotransferase, rxn06811; EC 2.7.8.1
38. Diacylglyceryl-2-aminoethylphosphonate <=> Diacylglyceryl-2-trimethylaminoethylphosphonate
  R04923, rxn06813
39. H2O + 3-Phosphonopyruvate => Phosphate + Pyruvate + H+
  R08200, rxn11734; EC 3.11.1.3; dG'0 -16.7 +/- 0.8 kcal/mol (eQuilibrator)
40. S-Adenosyl-L-methionine + e- + Methylcobalamin + N-Adpt <=> L-Methionine + Vitamin B12r + 5'-Deoxyadenosine + N-Acetylphinothricin
  methylcobalamin:N-acetyldemethylphosphinothricin P-methyltransferase, rxn14047
41. H2O + N-Acetylphinothricin <=> Acetate + Phosphinothricin
  N-acetylphosphinothricin amidohydrolase, rxn14310
42. Carboxyphosphonoenolpyruvate <=> Carboxyphosphonopyruvate
  1-carboxyvinyl carboxyphosphonate phosphorylmutase, rxn14060; EC 2.7.8.23
43. CTP + H+ + Foscarnet <=> PPi + Phosphonoformyl-CMP
  CTP:phosphonoformate cytidylyltransferase, rxn14100; EC 2.7.7.93
44. 3-Phosphoglycerate + Phosphonoformyl-CMP <=> Phosphate + CMP + H+ + Carboxyphosphonoenolpyruvate
  R08887, rxn15842
45. 2-Hydroxyethylphosphonate <=> Hydroxymethylphosphonate
  R08864, rxn15828
46. Hydroxymethylphosphonate => 3 H+ + Formylphosphonate
  R08865, rxn15829; dG'0 -19.0 +/- 1.3 kcal/mol (Group contribution)
47. Formylphosphonate => Foscarnet
  R08866, rxn15830; dG'0 -52.7 +/- 1.3 kcal/mol (Group contribution)
48. H2O + N-Acetylphinothricin <=> Acetate + L-2-Amino-4-(hydroxymethylphosphinyl)butanoate
  N-acetylphosphinothricin amidohydrolase, rxn15831
49. O2 + 2-Hydroxyethylphosphonate => Formate + H+ + Hydroxymethylphosphonate
  RXN-10824.c, rxn21140; EC 1.13.11.72
50. H2O + 5-phospho-alpha-D-ribosyl 1,2-cyclic phosphate => H+ + Ribose 1,5-bisphosphate
  RXN0-6710.c, rxn26447; EC 3.1.4.55
51. ATP + MePn => Adenine + RPnTP
  RXN0-6732.c, rxn26456; EC 2.7.8.37
52. H2O + RPnTP => PPi + H+ + PRPn
  RXN0-6733.c, rxn26457; EC 3.6.1.63; dG'0 -9.9 +/- 1.5 kcal/mol (dGPredictor)
53. PRPn <=> Methane + 5-phospho-alpha-D-ribosyl 1,2-cyclic phosphate
  alpha-D-ribose-1-methylphosphonate-5-phosphate C-P-lyase (methane forming), rxn40081; EC 4.7.1.1
54. H2O2 + 2-Hydroxypropylphosphonate => 2 H2O + Fosfomycin
  (S)-2-hydroxypropylphosphonate,NADH:oxygen epoxidase, rxn39924; EC 1.11.1.23
55. O2 + 2-Hydroxyethylphosphonate => H+ + H2CO3 + MePn
  2-hydroxyethylphosphonate:O2 1,2-oxidoreductase (methylphosphonate forming), rxn40068; EC 1.13.11.73